Ortholog: collagen type XXVI alpha (EMI domain-containing protein 2)
KEGG ortholog K24358
Symbol: COL26A, EMID2

[Pathways]
* Protein digestion and absorption (map04974)

[Functional classification]
* KEGG Orthology (KO) > Brite Hierarchies > Protein families: signaling and cellular processes > Domain-containing proteins not elsewhere classified
* Domain-containing proteins not elsewhere classified > C1q domain-containing proteins > Emilin / mutimerin group proteins

[Genes in model organisms]
* Homo sapiens (human): COL26A1
* Mus musculus (house mouse): Col26a1
* Rattus norvegicus (rat): Col26a1
* Danio rerio (zebrafish): col26a1

[References]
* Leimeister C et al. Developmental expression and biochemical characterization of Emu family members. Dev Biol 249:204-18 (2002) doi:10.1006/dbio.2002.0764
